# host glycan degradation locus of Bacteroides thetaiotaomicron (PUL0120)

Experimentally studied polysaccharide utilization locus (dbCAN-PUL).
Substrate: host glycan
Direction: degradation
Organism: Bacteroides thetaiotaomicron
Genome: AE015928.1, 5798923-5807973
Loci: BT_4402-BT_4407
Evidence: expression of recombinant proteins, RNA-Seq, differential gene expression
PMID: 31160824
CAZyme families: GH18
Paper: Complex N-glycan breakdown by gut Bacteroides involves an extensive enzymatic apparatus encoded by multiple co-regulated genetic loci. 31160824, Nat Microbiol. 2019 Sep;4(9):1571-1581. doi: 10.1038/s41564-019-0466-x. Epub 2019 Jun 3.

Glycans are the major carbon sources available to the human colonic microbiota. Numerous N-glycosylated proteins are found in the human gut, from both dietary and host sources, including immunoglobulins such as IgA that are secreted into the intestine at high levels. Here, we show that many mutualistic gut Bacteroides spp. have the capacity to utilize complex N-glycans (CNGs) as nutrients, including those from immunoglobulins. Detailed mechanistic studies using transcriptomic, biochemical, structural and genetic techniques reveal the pathway employed by Bacteroides thetaiotaomicron (Bt) for CNG degradation. The breakdown process involves an extensive enzymatic apparatus encoded by multiple non-adjacent loci and comprises 19 different carbohydrate-active enzymes from different families, including a CNG-specific endo-glycosidase activity. Furthermore, CNG degradation involves the activity of carbohydrate-active enzymes that have previously been implicated in the degradation of other classes of glycan. This complex and diverse apparatus provides Bt with the capacity to access the myriad different structural variants of CNGs likely to be found in the intestinal niche.

Genes in order:

BT_4402, 1-552 (+): transcription factor, GerE,DBD-SUPERFAMILY + 0043095
BT_4403, 596-1585 (+): signal transduction protein, FecR
BT_4404, 1753-5073 (+): transporter, TC 1.B.14.6.13
BT_4405, 5081-6709 (+): transporter, TC 8.A.46.2.2
BT_4406, 6713-7879 (+): CAZyme, GH18
BT_4407, 7876-9051 (+): Concanavalin A-like lectin/glucanase